Curated chemical-gene interactions, Comparative Toxicogenomics Database (part 2 of 9)
Organism: Homo sapiens

- [CYP3A4 protein co-treated with NADP co-treated with the compound] results in increased glutathionylation of and results in increased activity of 7-methoxy-N-((6-(3-methylisothiazol-5-yl)-(1,2,4)triazolo(4,3-b)pyridazin-3-yl)methyl)-1,5-naphthyridin-4-amine (PMID 20825217)
- [CYP3A4 protein co-treated with neferine] results in decreased abundance of the compound (PMID 25451576)
- CYP3A4 protein promotes the reaction [Acetaminophen results in decreased abundance of the compound] (PMID 27485346)
- [CYP3A4 protein results in increased metabolism of chelidonine] which results in increased abundance of the compound analog (PMID 31102647)
- [CYP3A4 protein results in increased metabolism of notopterol] promotes the reaction [the compound binds to notopterol] (PMID 32198085)
- the compound affects the reaction [CYP3A4 protein binds to 1-pyrenebutanol] (PMID 18206979)
- the compound affects the reaction [CYP3A4 protein results in increased oxidation of 7-benzyloxy-4-trifluoromethylcoumarin] (PMID 18206979)
- the compound affects the reaction [CYP3A4 protein results in increased oxidation of 7-benzyloxyquinoline] (PMID 18206979)
- the compound inhibits the reaction [Saquinavir results in decreased activity of CYP3A4 protein] (PMID 15523003)
- Ketoconazole inhibits the reaction [[CYP3A4 protein co-treated with GSTP1 protein co-treated with the compound] results in increased abundance of 2'-(glutathion-S-yl)-deschlorodiclofenac] (PMID 24246759)
- Ketoconazole inhibits the reaction [[CYP3A4 protein co-treated with GSTP1 protein co-treated with the compound] results in increased abundance of 5-hydroxydiclofenac] (PMID 24246759)
- neferine promotes the reaction [[CYP3A4 protein co-treated with Buthionine Sulfoximine] results in decreased abundance of the compound] (PMID 25451576)
- [CYP3A5 protein co-treated with GSTP1 protein co-treated with the compound] results in increased abundance of 2'-(glutathion-S-yl)-deschlorodiclofenac (PMID 24246759)
- [CYP3A5 protein co-treated with GSTP1 protein co-treated with the compound] results in increased abundance of 5-hydroxydiclofenac (PMID 24246759)
- CYP3A5 protein promotes the reaction [tetrandrine results in decreased abundance of the compound] (PMID 26302866)
- the compound inhibits the reaction [1,1-bis(3'-indolyl)-1-(4-hydroxyphenyl)methane results in increased expression of DDIT3 protein] (PMID 24515801)
- the compound inhibits the reaction [Curcumin results in increased expression of DDIT3 mRNA] (PMID 17171638)
- the compound inhibits the reaction [Curcumin results in increased expression of DDIT3 protein] (PMID 17171638)
- the compound inhibits the reaction [Dinitrochlorobenzene results in increased expression of DDIT3 mRNA] (PMID 17171638)
- the compound inhibits the reaction [Ethacrynic Acid results in increased expression of DDIT3 mRNA] (PMID 17171638)
- the compound inhibits the reaction [NR4A1 protein affects the expression of DDIT3 protein] (PMID 24515801)
- DEK protein results in decreased chemical synthesis of the compound (PMID 28558019)
- the compound inhibits the reaction [Particulate Matter results in decreased expression of DLG4 mRNA] (PMID 28153600)
- the compound inhibits the reaction [Particulate Matter results in decreased expression of DLG4 protein] (PMID 27624276)
- the compound inhibits the reaction [2'-benzoyloxycinnamaldehyde results in increased phosphorylation of EGFR protein] (PMID 14660655)
- the compound inhibits the reaction [Camptothecin results in increased phosphorylation of EIF2AK3 protein] (PMID 30266318)
- the compound inhibits the reaction [NR4A1 protein affects the phosphorylation of EIF2AK3 protein] (PMID 24515801)
- the compound inhibits the reaction [Camptothecin results in increased phosphorylation of EIF2S1 protein] (PMID 30266318)
- the compound inhibits the reaction [cobaltous chloride results in increased expression of EPAS1 protein] (PMID 23958427)
- the compound inhibits the reaction [Oxygen deficiency results in increased expression of EPAS1 protein] (PMID 23958427)
- EPO protein inhibits the reaction [Cisplatin results in decreased abundance of the compound] (PMID 22013135)
- FASL protein results in decreased abundance of the compound (PMID 17724027)
- verlukast promotes the reaction [FASL protein results in decreased abundance of the compound] (PMID 17724027)
- [FIBH protein binds to FIB-L protein] which results in decreased abundance of the compound (PMID 29719092)
- the compound inhibits the reaction [3-O-caffeoyl-1-methylquinic acid results in increased expression of FTH1 mRNA] (PMID 16631525)
- the compound inhibits the reaction [bis(2-hydroxy-2-ethylbutanoato)oxochromate(V) results in increased phosphorylation of FYN protein] (PMID 14572611)
- the compound inhibits the reaction [Potassium Dichromate results in increased phosphorylation of FYN protein] (PMID 14572611)
- the compound inhibits the reaction [Asbestos, Amosite results in decreased activity of G6PD protein] (PMID 14613721)
- Adenosine Diphosphate inhibits the reaction [[GAPDH protein co-treated with NAD co-treated with Glyceraldehyde 3-Phosphate co-treated with the compound] results in increased reduction of sodium arsenite analog] (PMID 15788719)
- Adenosine Triphosphate inhibits the reaction [[GAPDH protein co-treated with NAD co-treated with Glyceraldehyde 3-Phosphate co-treated with the compound] results in increased reduction of sodium arsenite analog] (PMID 15788719)
- [Buthionine Sulfoximine results in decreased abundance of the compound] promotes the reaction [1,2-naphthoquinone binds to GAPDH protein] (PMID 21827172)
- [Buthionine Sulfoximine results in decreased abundance of the compound] promotes the reaction [1,2-naphthoquinone results in decreased activity of GAPDH protein] (PMID 21827172)
- [GAPDH protein co-treated with NAD co-treated with Glyceraldehyde 3-Phosphate co-treated with the compound] results in increased reduction of sodium arsenite analog (PMID 15788719)
- the compound results in increased metabolism of and results in increased activity of GAPDH protein modified form (PMID 21827172)
- NAD analog inhibits the reaction [[GAPDH protein co-treated with NAD co-treated with Glyceraldehyde 3-Phosphate co-treated with the compound] results in increased reduction of sodium arsenite analog] (PMID 15788719)
- NADP inhibits the reaction [[GAPDH protein co-treated with NAD co-treated with Glyceraldehyde 3-Phosphate co-treated with the compound] results in increased reduction of sodium arsenite analog] (PMID 15788719)
- Buthionine Sulfoximine inhibits the reaction [[Lithocholic Acid results in increased expression of GCLC protein] which results in increased abundance of the compound] (PMID 17724089)
- [Chenodeoxycholic Acid results in increased expression of GCLC protein] which results in increased abundance of the compound (PMID 17724089)
- GCLC polymorphism affects the chemical synthesis of the compound (PMID 16599007)
- GCLC results in increased abundance of the compound (PMID 18556457)
- [GCLC results in increased abundance of the compound] which results in decreased susceptibility to Cadmium Chloride (PMID 18556457)
- [Ginkgo biloba extract results in increased expression of GCLC protein] which results in increased chemical synthesis of the compound (PMID 11673643)
- [[the compound deficiency results in increased abundance of Reactive Oxygen Species] which results in increased activity of NFE2L2 protein] which results in increased expression of GCLC protein (PMID 21728338)
- [[[the compound deficiency results in increased abundance of Reactive Oxygen Species] which results in increased activity of NFE2L2 protein] which results in increased expression of GCLC protein] which results in increased abundance of the compound (PMID 21728338)
- [KLF4 results in increased expression of GCLC mRNA] which results in increased abundance of the compound (PMID 21833590)
- [Lithocholic Acid results in increased expression of GCLC protein] which results in increased abundance of the compound (PMID 17724089)
- Buthionine Sulfoximine inhibits the reaction [[Lithocholic Acid results in increased expression of GCLM protein] which results in increased abundance of the compound] (PMID 17724089)
- [Chenodeoxycholic Acid results in increased expression of GCLM protein] which results in increased abundance of the compound (PMID 17724089)
- GCLM gene SNP results in decreased chemical synthesis of and results in decreased abundance of the compound (PMID 12975258)
- GCLM gene SNP results in increased abundance of the compound (PMID 32715377)
- [Lithocholic Acid results in increased expression of GCLM protein] which results in increased abundance of the compound (PMID 17724089)
- GLRX protein inhibits the reaction [[Palmitic Acid co-treated with Glucose] promotes the reaction [the compound binds to SIRT1 protein]] (PMID 24451382)
- [frenolicin B results in decreased activity of GLRX3 protein] which results in decreased abundance of the compound (PMID 30661989)
- the compound inhibits the reaction [Diquat results in increased cleavage of GSDME protein] (PMID 38128689)
- GSK3B protein mutant form results in increased abundance of the compound (PMID 25246272)
- [Arsenic results in increased expression of GSS protein] which results in increased chemical synthesis of the compound (PMID 18487201)
- GSTA1 protein affects the metabolism of and results in decreased activity of [7,8-Dihydro-7,8-dihydroxybenzo(a)pyrene 9,10-oxide co-treated with the compound] (PMID 11849043)
- GSTA1 protein affects the metabolism of and results in decreased activity of [dibenzo(a,l)pyrene co-treated with the compound] (PMID 11849043)
- GSTA1 protein affects the metabolism of [Busulfan co-treated with the compound] (PMID 10437668)
- GSTA1 protein affects the metabolism of [Chlorambucil co-treated with the compound] (PMID 11115505)
- GSTA1 protein affects the metabolism of [Cyclophosphamide metabolite co-treated with the compound] (PMID 12516103)
- GSTA1 protein affects the metabolism of [Dinitrochlorobenzene co-treated with the compound] (PMID 14690442)
- GSTA1 protein affects the metabolism of the compound (PMID 8886613, 9084911)
- GSTA1 protein affects the metabolism of [hydratropic aldehyde co-treated with the compound] (PMID 11368548)
- GSTA1 protein affects the metabolism of [Thiotepa co-treated with the compound] (PMID 7712478)
- GSTA1 protein binds to and affects the metabolism of [Dinitrochlorobenzene co-treated with the compound] (PMID 12147362)
- GSTA1 protein inhibits the reaction [Doxorubicin results in decreased abundance of the compound] (PMID 16890185)
- GSTA2 protein affects the metabolism of the compound (PMID 9084911)
- [GSTA2 protein co-treated with the compound] results in increased metabolism of amodiaquine quinoneimine (PMID 28478157)
- [GSTA2 protein co-treated with the compound] results in increased metabolism of desethylamodiaquine (PMID 28478157)
- GSTA3 protein binds to and affects the metabolism of the compound (PMID 15454730, 15595823)
- GSTA4 protein affects the metabolism of the compound (PMID 14727915)
- [GSTA4 protein co-treated with the compound] results in increased metabolism of amodiaquine quinoneimine (PMID 28478157)
- [GSTA4 protein co-treated with the compound] results in increased metabolism of desethylamodiaquine (PMID 28478157)
- 4-O-decyl-gabosine D inhibits the reaction [the compound binds to GSTM1 protein] (PMID 22085405)
- GSTM1 gene mutant form results in decreased abundance of the compound (PMID 25420021)
- GSTM1 protein affects the metabolism of [1,2,5,6-dibenzanthracene co-treated with the compound] (PMID 9403173)
- GSTM1 protein affects the metabolism of [15-deoxy-delta(12,14)-prostaglandin J2 co-treated with the compound] (PMID 14979731)
- GSTM1 protein affects the metabolism of [7,8-Dihydro-7,8-dihydroxybenzo(a)pyrene 9,10-oxide co-treated with the compound] (PMID 9403173)
- GSTM1 protein affects the metabolism of and results in decreased activity of [7,8-Dihydro-7,8-dihydroxybenzo(a)pyrene 9,10-oxide co-treated with the compound] (PMID 11849043)
- GSTM1 protein affects the metabolism of and results in decreased activity of [dibenzo(a,l)pyrene co-treated with the compound] (PMID 11849043)
- GSTM1 protein affects the metabolism of [Benzo(a)pyrene co-treated with the compound] (PMID 9403173)
- GSTM1 protein affects the metabolism of [chrysene co-treated with the compound] (PMID 9403173)
- GSTM1 protein affects the metabolism of the compound (PMID 7826396, 8886613, 9084911)
- GSTM1 protein affects the metabolism of [hydratropic aldehyde co-treated with the compound] (PMID 11368548)
- [GSTM1 protein co-treated with 4-hydroxy-2-nonenal] results in decreased abundance of the compound (PMID 21925487)
- GSTM2 protein affects the metabolism of the compound (PMID 10858281)
- [GSTM2 protein co-treated with the compound] results in increased metabolism of amodiaquine quinoneimine (PMID 28478157)
- [GSTM2 protein co-treated with the compound] results in increased metabolism of desethylamodiaquine (PMID 28478157)
- GSTM3 protein affects the metabolism of the compound (PMID 9545290)
- GSTM4 protein affects the metabolism of [Dinitrochlorobenzene co-treated with the compound] (PMID 8203914)
- [GSTM4 protein co-treated with the compound] results in increased metabolism of amodiaquine quinoneimine (PMID 28478157)
- [GSTM4 protein co-treated with the compound] results in increased metabolism of desethylamodiaquine (PMID 28478157)
- GSTP1 gene affects the reaction [the compound affects the metabolism of Thiotepa] (PMID 10334868)
- GSTP1 protein affects the metabolism of [4-oxo-2-nonenal co-treated with the compound] (PMID 15528046)
- GSTP1 protein affects the metabolism of [6-bromoacetyl-2-dimethylaminonaphthalene co-treated with the compound] (PMID 12470677)
- GSTP1 protein affects the metabolism of [7,8-Dihydro-7,8-dihydroxybenzo(a)pyrene 9,10-oxide co-treated with the compound] (PMID 9403173)
- GSTP1 protein affects the metabolism of [acrylodan co-treated with the compound] (PMID 12470677)
- GSTP1 protein affects the metabolism of and results in decreased activity of [7,8-Dihydro-7,8-dihydroxybenzo(a)pyrene 9,10-oxide co-treated with the compound] (PMID 11849043)
- GSTP1 protein affects the metabolism of and results in decreased activity of [dibenzo(a,l)pyrene co-treated with the compound] (PMID 11849043)
- GSTP1 protein affects the metabolism of [Atrazine co-treated with the compound] (PMID 15115887)
- GSTP1 protein affects the metabolism of [benzo(c)chrysene co-treated with the compound] (PMID 9403173)
- GSTP1 protein affects the metabolism of [benzo(c)phenanthrene co-treated with the compound] (PMID 9403173)
- GSTP1 protein affects the metabolism of [benzo(g)chrysene co-treated with the compound] (PMID 9403173)
- GSTP1 protein affects the metabolism of the compound (PMID 7826396, 8886613)
- GSTP1 protein affects the metabolism of [hydratropic aldehyde co-treated with the compound] (PMID 11368548)
- GSTP1 protein affects the metabolism of [Thiotepa co-treated with the compound] (PMID 7712478)
- [GSTP1 protein co-treated with the compound] inhibits the reaction [Adenosine Triphosphate results in increased activity of 2-hydroxyamino-1-methyl-6-phenylimidazo(4,5-b)pyridine] (PMID 11196146)
- [GSTP1 protein co-treated with the compound] inhibits the reaction [[Adenosine Triphosphate results in increased metabolism of 2-hydroxyamino-1-methyl-6-phenylimidazo(4,5-b)pyridine] which results in increased abundance of 2-amino-1-methyl-6-phenolimidazo(4,5-b)pyridine-DNA adduct] (PMID 11196146)
- [GSTP1 protein co-treated with the compound] results in increased metabolism of amodiaquine quinoneimine (PMID 28478157)
- [GSTP1 protein co-treated with the compound] results in increased metabolism of desethylamodiaquine (PMID 28478157)
- GSTP1 protein promotes the reaction [the compound binds to Atrazine] (PMID 18607078)
- GSTT1 protein affects the metabolism of the compound (PMID 14727918)
- GSTT1 protein polymorphism affects the metabolism of [Benzene co-treated with the compound] (PMID 15533900)
- GSTT1 protein promotes the reaction [diepoxybutane binds to the compound] (PMID 33381973)
- GSTZ1 protein affects the metabolism of the compound (PMID 1846734)
- GSTZ1 protein binds to and affects the metabolism of the compound (PMID 12852784)
- the compound inhibits the reaction [rubimaillin results in increased phosphorylation of H2AX protein] (PMID 35007525)
- the compound inhibits the reaction [15-deoxy-delta(12,14)-prostaglandin J2 results in increased expression of HIF1A protein] (PMID 17658243)
- the compound inhibits the reaction [sodium arsenite results in increased expression of HIF1A protein] (PMID 11641398)
- the compound inhibits the reaction [Vanadates results in increased expression of HIF1A protein] (PMID 16678800)
- the compound inhibits the reaction [Ivermectin results in decreased expression of HK2 protein] (PMID 34904774)
- 2-(2-amino-3-methoxyphenyl)-4H-1-benzopyran-4-one inhibits the reaction [[Buthionine Sulfoximine results in decreased abundance of the compound] which results in increased expression of HMOX1 mRNA] (PMID 21971136)
- [Acetylcysteine results in increased abundance of the compound] inhibits the reaction [sodium arsenite results in increased expression of HMOX1 mRNA] (PMID 20020861)
- [Buthionine Sulfoximine results in decreased abundance of the compound] which results in increased expression of HMOX1 mRNA (PMID 21971136)
- [cobaltiprotoporphyrin results in increased expression of HMOX1 protein] inhibits the reaction [Ethanol results in decreased abundance of the compound] (PMID 15602829)
- [Dimethyl Fumarate results in decreased abundance of the compound] which results in increased expression of HMOX1 protein (PMID 20961405)
- the compound inhibits the reaction [3-O-caffeoyl-1-methylquinic acid results in increased expression of HMOX1 mRNA] (PMID 16631525)
- the compound inhibits the reaction [Air Pollutants results in increased expression of HMOX1 protein] (PMID 23649983)
- the compound inhibits the reaction [Cadmium Chloride results in increased expression of HMOX1 mRNA] (PMID 20934533)
- the compound inhibits the reaction [Dimethyl Fumarate results in increased expression of HMOX1 protein] (PMID 20961405)
- the compound inhibits the reaction [Ethacrynic Acid results in increased expression of HMOX1 mRNA] (PMID 20934533)
- the compound inhibits the reaction [Ethacrynic Acid results in increased expression of HMOX1 protein] (PMID 20934533)
- the compound inhibits the reaction [phenethyl isothiocyanate results in increased expression of HMOX1 mRNA] (PMID 26945724)
- the compound inhibits the reaction [phenethyl isothiocyanate results in increased expression of HMOX1 protein] (PMID 26945724)
- the compound inhibits the reaction [Potassium Dichromate results in increased expression of HMOX1 mRNA] (PMID 18332044)
- the compound inhibits the reaction [Raloxifene Hydrochloride results in increased expression of HMOX1 mRNA] (PMID 20888885)
- TNF protein inhibits the reaction [[Buthionine Sulfoximine results in decreased abundance of the compound] which results in increased expression of HMOX1 mRNA] (PMID 21971136)
- zinc protoporphyrin inhibits the reaction [[cobaltiprotoporphyrin results in increased expression of HMOX1 protein] inhibits the reaction [Ethanol results in decreased abundance of the compound]] (PMID 15602829)
- Dactinomycin promotes the reaction [[Zinostatin co-treated with the compound] results in increased cleavage of HRAS gene] (PMID 9345283)
- [Zinostatin co-treated with the compound] results in increased cleavage of HRAS gene (PMID 9345283)
- IAPP protein inhibits the reaction [[Copper co-treated with the compound] results in increased abundance of Hydrogen Peroxide] (PMID 23793354)
- [the compound co-treated with Hydrogen Peroxide] inhibits the reaction [TNF protein results in increased expression of ICAM1 protein] (PMID 20351055)
- the compound inhibits the reaction [Mercuric Chloride inhibits the reaction [IFNG protein results in increased phosphorylation of STAT1 protein]] (PMID 16896058)
- the compound inhibits the reaction [Thimerosal inhibits the reaction [Lipopolysaccharides results in increased secretion of IFNG protein]] (PMID 17079650)
- [Patulin results in decreased abundance of the compound] which results in decreased secretion of IFNG protein (PMID 18214930)
- [Patulin results in decreased abundance of the compound] which results in decreased secretion of IL10 protein (PMID 18214930)
- the compound inhibits the reaction [[Thimerosal co-treated with Lipopolysaccharides] results in increased secretion of IL13 protein] (PMID 17079650)
- [Patulin results in decreased abundance of the compound] which results in decreased secretion of IL13 protein (PMID 18214930)
- IL1B protein results in increased abundance of the compound (PMID 10802230)
- [Patulin results in decreased abundance of the compound] which results in decreased secretion of IL4 protein (PMID 18214930)
- the compound analog promotes the reaction [Ozone results in increased expression of IL6 protein] (PMID 15379216)
- the compound inhibits the reaction [Thimerosal inhibits the reaction [Lipopolysaccharides results in increased secretion of IL6 protein]] (PMID 17079650)
- INS protein affects the reaction [Acetaminophen results in decreased abundance of the compound] (PMID 26739624)
- the compound inhibits the reaction [Fatty Acids, Nonesterified results in increased expression of ITGAM mRNA] (PMID 16357311)
- the compound inhibits the reaction [Camptothecin results in increased phosphorylation of JUN protein] (PMID 30266318)
- Buthionine Sulfoximine inhibits the reaction [[KEAP1 gene mutant form results in increased activity of NFE2L2] which results in increased abundance of the compound] (PMID 19608619)
- [KEAP1 gene mutant form results in increased activity of NFE2L2] which results in increased abundance of the compound (PMID 19608619)
- [Plant Extracts results in decreased expression of KEAP1 protein] which results in increased chemical synthesis of the compound (PMID 21972102)
- KLF4 results in increased abundance of the compound (PMID 21833590)
- the compound inhibits the reaction [bis(2-hydroxy-2-ethylbutanoato)oxochromate(V) results in increased phosphorylation of LCK protein] (PMID 14572611)
- the compound inhibits the reaction [Potassium Dichromate results in increased phosphorylation of LCK protein] (PMID 14572611)
- the compound inhibits the reaction [bis(2-hydroxy-2-ethylbutanoato)oxochromate(V) results in increased phosphorylation of LYN protein] (PMID 14572611)
- the compound inhibits the reaction [Potassium Dichromate results in increased phosphorylation of LYN protein] (PMID 14572611)
- the compound inhibits the reaction [MAOB protein results in increased chemical synthesis of 6-formylindolo(3,2-b)carbazole] (PMID 26686552)
- the compound inhibits the reaction [Apigenin results in increased expression of MAP1LC3B protein modified form] (PMID 29247770)
- the compound inhibits the reaction [Ivermectin results in increased expression of and results in increased lipidation of MAP1LC3B protein] (PMID 34904774)
- the compound inhibits the reaction [Particulate Matter results in decreased expression of MAP2 mRNA] (PMID 28153600)
- [Buthionine Sulfoximine results in decreased abundance of the compound] which results in increased phosphorylation of MAPK1 protein (PMID 21971136)
- the compound inhibits the reaction [Hydrogen Peroxide results in decreased activity of MAPK1 protein] (PMID 23370007)
- the compound inhibits the reaction [O(2)-(2,4-dinitrophenyl) 1-((4-ethoxycarbonyl)piperazin-1-yl)diazen-1-ium-1,2-diolate results in increased phosphorylation of MAPK1 protein] (PMID 14566972)
- the compound inhibits the reaction [Pyocyanine results in increased phosphorylation of MAPK1 protein] (PMID 24015256)
- [Buthionine Sulfoximine results in decreased abundance of the compound] which results in increased phosphorylation of MAPK3 protein (PMID 21971136)
- the compound inhibits the reaction [Pyocyanine results in increased phosphorylation of MAPK3 protein] (PMID 24015256)
- the compound deficiency promotes the reaction [antimony trioxide results in increased activity of MAPK8 protein] (PMID 16112521)
- the compound affects the reaction [MGMT protein results in increased susceptibility to Mitomycin] (PMID 16039682)
- the compound inhibits the reaction [4-aminophenylmercuriacetate results in increased activity of MMP9 protein] (PMID 17015178)
- the compound inhibits the reaction [Curcumin inhibits the reaction [TNF protein results in increased expression of MMP9 protein]] (PMID 17640567)
- N,N,N',N'-tetrakis(2-pyridylmethyl)ethylenediamine inhibits the reaction [the compound binds to MMP9 protein] (PMID 17015178)
- 4'-hydroxydiclofenac promotes the reaction [[Hydrogen Peroxide co-treated with MPO protein co-treated with the compound] results in increased glutathionylation of 5,5-dimethyl-1-pyrroline-1-oxide] (PMID 28754375)
- desmethylnaproxen promotes the reaction [[Hydrogen Peroxide co-treated with MPO protein co-treated with the compound] results in increased glutathionylation of 5,5-dimethyl-1-pyrroline-1-oxide] (PMID 28754375)
- the compound inhibits the reaction [[MPO protein co-treated with Hydrogen Peroxide] results in increased oxidation of Albuterol] (PMID 19462961)
- the compound inhibits the reaction [[MPO protein co-treated with Hydrogen Peroxide] results in increased oxidation of Fenoterol] (PMID 19462961)
- the compound promotes the reaction [MPO protein results in increased oxidation of dibromoacetonitrile] (PMID 25614581)
- the compound promotes the reaction [[MPO protein results in increased oxidation of dibromoacetonitrile] which results in increased chemical synthesis of Cyanides] (PMID 25614581)
- [Hydrogen Peroxide co-treated with MPO protein co-treated with the compound] results in increased glutathionylation of 5,5-dimethyl-1-pyrroline-1-oxide (PMID 28754375)
- [Hydrogen Peroxide results in increased activity of MPO protein] which results in increased oxidation of the compound (PMID 28754375)
- [[Hydrogen Peroxide results in increased activity of MPO protein] which results in increased oxidation of the compound] which results in increased glutathionylation of 5,5-dimethyl-1-pyrroline-1-oxide (PMID 28754375)
- [MPO protein results in increased oxidation of Phenolsulfonphthalein] which results in decreased abundance of the compound (PMID 31288001)
- the compound inhibits the reaction [Cadmium inhibits the reaction [Zinc results in increased activity of MTF1 protein]] (PMID 9507026)
- the compound inhibits the reaction [Buthionine Sulfoximine inhibits the reaction [[Hydroxocobalamin co-treated with S-Adenosylmethionine] results in increased activity of MTR protein alternative form]] (PMID 26989453)
- the compound inhibits the reaction [Thimerosal inhibits the reaction [[Hydroxocobalamin co-treated with S-Adenosylmethionine] results in increased activity of MTR protein alternative form]] (PMID 26989453)
- the compound promotes the reaction [[Hydroxocobalamin co-treated with S-Adenosylmethionine] results in increased activity of MTR protein alternative form] (PMID 26989453)
- MYC protein affects the abundance of the compound (PMID 12226097)
- 2-(2-amino-3-methoxyphenyl)-4H-1-benzopyran-4-one inhibits the reaction [[Buthionine Sulfoximine results in decreased abundance of the compound] which affects the localization of NFE2L2 protein] (PMID 21971136)
- [3-methylquercetin affects the localization of and results in increased activity of NFE2L2 protein] which results in increased abundance of the compound (PMID 24211276)

Compound: Glutathione (MeSH D005978)
